# Gzf1 (GDNF-inducible zinc finger protein 1)

Organism: Mus musculus
Source: TRRUST v2
Content: regulatory links found by sentence-based text mining and checked by hand

Repressed targets (1):
- Hoxa10 (homeobox A10): PMID 16049025
